Rare Variants in the Norrin-FZD4 Signaling Pathway and Familial Exudative Vitreoretinopathy (FEVR) With Extraocular Phenotypes
Severe Familial Exudative Vitreoretinopathy, Congenital Hearing Loss, and Developmental Delay in a Child With Biallelic Variants in FZD4. Sarah R. van der Ende, et al. JAMA Ophthalmol. 2022 Aug 11 ;140(9):889-893. PMC9372905, F1

A, The Norrin-FZD4 signaling pathway. In the active form, the binding of Norrin (NDP) to FZD4, as part of the receptor complex with low-density lipoprotein receptor–related protein 5 (LRP5) and tetraspanin 12 (TSPAN12), results in the release of β-catenin and its translocation into the nucleus to induce T-cell factor (TCF)/lymphoid-enhancing factor (LEF)–mediated gene expression. In the absence of Norrin, β-catenin is phosphorylated (P) of by the axin-glycogen synthase kinase 3 (GSK3)–adenomatous polyposis coli (APC) destruction complex resulting in β-catenin–P degradation. B, The change in the FZD4 protein for each FZD4 allele presented in this study. FZD4 p.Met105Val is located within the frizzled (FZ) cysteine-rich domain, a critical binding domain in the interaction with NDP. p.Cys450X results in the loss of the last 87 amino acids, including the entire intracellular tail, that contains a critical KTxxxW disheveled (DVL) binding motif. The control used in this study, p.Met493_Trp494del, results in the loss of 2 residues flush with the intracellular membrane surface. The PDZ-domain binds the intracellular proteins to mediate intracellular signaling (PDZ combines the first letters of the first 3 proteins discovered to share the domain: postsynaptic density protein, Drosophila disc large tumor suppressor, and zonula occludens 1 protein).

Candidate Drosophila melanogaster genes, from OCR of the figure and alias matching: ww, Apc, fz
Candidate Homo sapiens genes, from OCR of the figure and alias matching: NDP, FZD4, LRP5, TSPAN12, GSK3B, APC, CTNNB1
Candidate Mus musculus genes, from OCR of the figure and alias matching: Ndp, Fzd4, Lrp5, Tspan12, Gsk3b, Apc, Ctnnb1
